Kluyveromyces_marxianus-GEM: D-Arginine and D-ornithine metabolism
Organism: Kluyveromyces marxianus
2 reactions and 2 genes.

reaction | equation | compartment | EC | gene rule | PMID
D-Ornithine:oxygen oxidoreductase (deaminating) | D-ornithine + H2O + oxygen -> 5-amino-2-oxopentanoic acid + ammonium + hydrogen peroxide | cytoplasm | 1.4.3.3 | DAO1 or dao1 or dao1 | -
D-Arginine:oxygen oxidoreductase (deaminating) | D-arginine + H+ + H2O + oxygen -> 5-guanidino-2-oxopentanoate + ammonium + hydrogen peroxide | cytoplasm | 1.4.3.3 | DAO1 or dao1 or dao1 | -

Genes: DAO1, dao1